ELL3: pathway-derived functional interactions
Reactome functional interaction network. Organism: Homo sapiens.

- ELL3 is acted on by [activation] PCF11, SSU72, SUPT4H1, SUPT5H.
- ELL3 is acted on by [catalysis, same complex, shared input] CCNK, CCNT1, CCNT2, CDK7, CDK9, GTF2A1, GTF2A2, GTF2B, GTF2E1, GTF2E2, GTF2F1, GTF2F2, POLR2A, POLR2B, POLR2C, POLR2D, POLR2E, POLR2F, POLR2G, POLR2H, POLR2I, POLR2J, POLR2K, POLR2L, POU2F1, POU2F2, RPAP2, RPRD1A, RPRD1B, RPRD2, SNAPC1, SNAPC2, SNAPC3, SNAPC4, SNAPC5, SP1, TAF11, TAF13, TAF5, TAF6, TAF8, TAF9, TBP, ZNF143.
- ELL3 is acted on by [expression control] CTCF.
- ELL3 is functionally linked, without direction, to [same complex, shared input] INTS1, INTS10, INTS11, INTS12, INTS13, INTS14, INTS2, INTS3, INTS4, INTS5, INTS6, INTS7, INTS8, INTS9, NABP1, NABP2, NCBP1, NCBP2, PHAX, SRRT.
- ELL3 is functionally linked, without direction, to [same complex] ICE1, ICE2, ZC3H8.